RHEA:75507: taurocholate(out) + n H(+)(out) = taurocholate(in) + n H(+)(in)

Left side:
- taurocholate (outside): CHEBI:36257; formula C26H44NO7S, charge -1; SMILES C[C@H](CCC(=O)NCCS(=O)(=O)[O-])[C@H]1CC[C@H]2[C@@H]3[C@H](O)C[C@@H]4C[C@H](O)CC[C@]4(C)[C@H]3C[C@H](O)[C@]12C
- n x H(+) [hydron] (outside): CHEBI:15378; formula H, charge 1; SMILES [H+]
Right side:
- taurocholate (inside): CHEBI:36257; formula C26H44NO7S, charge -1; SMILES C[C@H](CCC(=O)NCCS(=O)(=O)[O-])[C@H]1CC[C@H]2[C@@H]3[C@H](O)C[C@@H]4C[C@H](O)CC[C@]4(C)[C@H]3C[C@H](O)[C@]12C
- n x H(+) [hydron] (inside): CHEBI:15378; formula H, charge 1; SMILES [H+]
Reaction SMILES (left to right): [H][C@@]12C[C@H](O)CC[C@]1(C)[C@@]1([H])C[C@H](O)[C@@]3(C)[C@@]([H])(CC[C@]3([H])[C@H](C)CCC(=O)NCCS(=O)(=O)[O-])[C@]1([H])[C@H](O)C2.[H+].[H+].[H+].[H+].[H+]>>[H][C@@]12C[C@H](O)CC[C@]1(C)[C@@]1([H])C[C@H](O)[C@@]3(C)[C@@]([H])(CC[C@]3([H])[C@H](C)CCC(=O)NCCS(=O)(=O)[O-])[C@]1([H])[C@H](O)C2.[H+].[H+].[H+].[H+].[H+]
Status: approved, transport across a membrane, chemically balanced.

Enzymes curated in Swiss-Prot (6 proteins, 6 organisms):
- Homo sapiens (Human): SLC46A3, Lysosomal proton-coupled steroid conjugate and bile acid symporter SLC46A3 (Q7Z3Q1; experimental; PMID:36741448)
- Bos taurus (Bovine): SLC46A3, Lysosomal proton-coupled steroid conjugate and bile acid symporter SLC46A3 (A5D7V7; by similarity)
- Gallus gallus (Chicken): SLC46A3, Lysosomal proton-coupled steroid conjugate and bile acid symporter SLC46A3 (Q5F4B8; by similarity)
- Mus musculus (Mouse): Slc46a3, Lysosomal proton-coupled steroid conjugate and bile acid symporter SLC46A3 (Q9DC26; by similarity)
- Pongo abelii (Sumatran orangutan) (Pongo pygmaeus abelii): SLC46A3, Lysosomal proton-coupled steroid conjugate and bile acid symporter SLC46A3 (Q5RBM3; by similarity)
- Rattus norvegicus (Rat): Slc46a3, Lysosomal proton-coupled steroid conjugate and bile acid symporter SLC46A3 (Q5BK75; by similarity)

Literature: PMID:36741448
